EC 3.4.23.16: HIV-1 retropepsin (BRENDA) (part 15 of 19)
Reaction: specific for a P1 residue that is hydrophobic, and P1' variable, but often Pro

kcat:
- 0.0008 s-1 for AETFYVDGAA (pH 5.6, 37°C, autolysis reistant and truncated enzyme form PR-(5-99) with mutation Q7K/L33I/L63I/C67A/C95A); Human immunodeficiency virus 1 [Ishima 2001]
- 0.000833 s-1 for REYDQILIKVS (pH 5.5, 30°C, wild-type enzyme); Human immunodeficiency virus 1 [Mildner 1994]
- 0.001 s-1 for REYDQILIKVS (pH 5.5, 30°C, mutant enzyme Q7K/L33I/L63I); Human immunodeficiency virus 1 [Mildner 1994]
- 0.018 s-1 for TATIMMQRGN (pH 5.0, 37°C, mutant enzyme A28S); Human immunodeficiency virus 1 [Ermolieff 1997, Hong 1998b]
- 0.025 s-1 for REYDQIIIEVS (pH 5.5, 30°C, wild-type enzyme); Human immunodeficiency virus 1 [Mildner 1994]
- 0.026 s-1 for RQGTVSFNFPQITL (pH 5.0, 37°C, mutant enzyme A28S); Human immunodeficiency virus 1 [Hong 1998b]
- 0.0267 s-1 for REYDQIIIEVS (pH 5.5, 30°C, mutant enzyme Q7K/L33I/L63I); Human immunodeficiency virus 1 [Mildner 1994]
- 0.04 s-1 for DTVIEEMS (pH 5.5, 30°C, mutant enzyme Q7K/L33I/L63I); Human immunodeficiency virus 1 [Mildner 1994]
- 0.0483 s-1 for DTVIEEMS (pH 5.5, 30°C, wild-type enzyme); Human immunodeficiency virus 1 [Mildner 1994]
- 0.05 s-1 for CTLNFPISP (pH 5.6, 37°C, autolysis reistant and truncated enzyme form PR-(5-99) with mutation Q7K/L33I/L63I/C67A/C95A); Human immunodeficiency virus 1 [Ishima 2001]
- 0.06 s-1 for VLQNYPIVQ (wild type enzyme, in 0.5 M potassium phosphate buffer, pH 5.6, containing 10% (v/v) glycerol, 2 mM EDTA, 10 mM dithiothreitol, 4 M NaCl, at 37°C); Human immunodeficiency virus 1 [Tie 2012]
- 0.0667 s-1 for PARVLAEAMR (mutant enzyme V32I); Human immunodeficiency virus 1 [Ridky 1998]
- 0.08 s-1 for IRKILFLDG (pH 5.6, 37°C, autolysis reistant and truncated enzyme form PR-(5-99) with mutation Q7K/L33I/L63I/C67A/C95A); Human immunodeficiency virus 1 [Ishima 2001]
- 0.08 s-1 for VSQNYPIVQ (pH 5.0, 37°C, mutant enzyme I84V); Human immunodeficiency virus 1 [Ermolieff 1998]
- 0.0833 s-1 for PAFVLAEAMR (mutant enzyme V32I); Human immunodeficiency virus 1 [Ridky 1998]
- 0.0967 s-1 for PQITLWQRP (pH 5.5, 30°C, wild-type enzyme); Human immunodeficiency virus 1 [Mildner 1994]
- 0.103 s-1 for PQITLWQRP (pH 5.5, 30°C, mutant enzyme Q7K/L33I/L63I); Human immunodeficiency virus 1 [Mildner 1994]
- 0.11 s-1 for KARVLAEAMS (pH 5.6, 37°C, autolysis reistant and truncated enzyme form PR-(5-99) with mutation Q7K/L33I/L63I/C67A/C95A); Human immunodeficiency virus 1 [Ishima 2001]
- 0.125 s-1 for DTVVEEMS (pH 5.5, 30°C, mutant enzyme Q7K/L33I/L63I); Human immunodeficiency virus 1 [Mildner 1994]
- 0.13 s-1 for DTVVEEMS (pH 5.5, 30°C, wild-type enzyme); Human immunodeficiency virus 1 [Mildner 1994]
- 0.133 s-1 for PARVLAEAMR (mutant enzyme R8K); Human immunodeficiency virus 1 [Ridky 1998]
- 0.16 s-1 for VVQNYPIVQ (wild type enzyme, in 0.5 M potassium phosphate buffer, pH 5.6, containing 10% (v/v) glycerol, 2 mM EDTA, 10 mM dithiothreitol, 4 M NaCl, at 37°C); Human immunodeficiency virus 1 [Tie 2012]
- 0.167 s-1 for PAFVLAEAMR (mutant enzyme R8K); Human immunodeficiency virus 1 [Ridky 1998]
- 0.172 s-1 for VSQNYPIVQ (pH 5.0, 37°C, mutant enzyme V82E); Human immunodeficiency virus 1 [Ermolieff 1998]
- 0.18 s-1 for VVQNYPIVQ (mutant enzyme V32I/I47V/V82I, in 0.5 M potassium phosphate buffer, pH 5.6, containing 10% (v/v) glycerol, 2 mM EDTA, 10 mM dithiothreitol, 4 M NaCl, at 37°C); Human immunodeficiency virus 1 [Tie 2012]
- 0.183 s-1 for PAFVLAEAMR (mutant enzyme G48V/L90M); Human immunodeficiency virus 1 [Ridky 1998]
- 0.2 s-1 for PARVLAEAMR (mutant enzyme G48V/L90M); Human immunodeficiency virus 1 [Ridky 1998]
- 0.25 s-1 for PAFVLAEAMR (wild-type enzyme); Human immunodeficiency virus 1 [Ridky 1998]
- 0.26 s-1 for VLQNYPIVQ (mutant enzyme V32I/I47V/V82I, in 0.5 M potassium phosphate buffer, pH 5.6, containing 10% (v/v) glycerol, 2 mM EDTA, 10 mM dithiothreitol, 4 M NaCl, at 37°C); Human immunodeficiency virus 1 [Tie 2012]
- 0.267 s-1 for PARVLAEAMR (wild-type enzyme); Human immunodeficiency virus 1 [Ridky 1998]
- 0.3 s-1 for IPFAAAQQRK (wild type enzyme, in 0.5 M potassium phosphate buffer, pH 5.6, containing 10% (v/v) glycerol, 2 mM EDTA, 10 mM dithiothreitol, 4 M NaCl, at 37°C); Human immunodeficiency virus 1 [Tie 2012]
- 0.3 s-1 for KARLMAEALK (wild type enzyme, in 0.5 M potassium phosphate buffer, pH 5.6, containing 10% (v/v) glycerol, 2 mM EDTA, 10 mM dithiothreitol, 4 M NaCl, at 37°C); Human immunodeficiency virus 1 [Tie 2012]
- 0.317 s-1 for PAFVLAEAMR (mutant enzyme V82T/I84V); Human immunodeficiency virus 1 [Ridky 1998]
- 0.333 s-1 for PARVLAEAMR (mutant enzyme V82T/I84V); Human immunodeficiency virus 1 [Ridky 1998]
- 0.367 s-1 for PARVLIEAMR (wild-type enzyme); Human immunodeficiency virus 1 [Ridky 1998]
- 0.4 s-1 for VSQLYPIVQ (wild type enzyme, in 0.5 M potassium phosphate buffer, pH 5.6, containing 10% (v/v) glycerol, 2 mM EDTA, 10 mM dithiothreitol, 4 M NaCl, at 37°C); Human immunodeficiency virus 1 [Tie 2012]
- 0.41 s-1 for AETFYVDGAA (pH 5.6, 37°C, autolysis resistant enzyme form PR with the mutations Q7K/L33I/L63I/C67A/C95A); Human immunodeficiency virus 1 [Ishima 2001]
- 0.44 s-1 for KARV-Nle-Phe(NO2)-EA-Nle-NH2 (pH 5.0, 25°C, truncated version PR-(5-99) from mutant enzyme Q7K/L33I/L63I/C67A/C95A); Human immunodeficiency virus 1 [Louis 1999b]
- 0.467 s-1 for PARVLFEAMR (mutant enzyme V32I); Human immunodeficiency virus 1 [Ridky 1998]
- 0.467 s-1 for PARVLLEAMR (mutant enzyme G48V/L90M); Human immunodeficiency virus 1 [Ridky 1998]
- 0.5 s-1 for PARVLVEAMR (mutant enzyme V32I); Human immunodeficiency virus 1 [Ridky 1998]
- 0.533 s-1 for PARVLAEAMR (mutant enzyme V82T); Human immunodeficiency virus 1 [Ridky 1998]
- 0.583 s-1 for PAFVLAEAMR (mutant enzyme V82T); Human immunodeficiency virus 1 [Ridky 1998]
- 0.583 s-1 for PARVLLEAMR (wild-type enzyme); Human immunodeficiency virus 1 [Ridky 1998]
- 0.6 s-1 for KARLMAEALK (mutant enzyme V32I/I47V/V82I, in 0.5 M potassium phosphate buffer, pH 5.6, containing 10% (v/v) glycerol, 2 mM EDTA, 10 mM dithiothreitol, 4 M NaCl, at 37°C); Human immunodeficiency virus 1 [Tie 2012]
- 0.6 s-1 for PARVLIEAMR (mutant enzyme V32I); Human immunodeficiency virus 1 [Ridky 1998]
- 0.6 s-1 for PARVLMEAMR (mutant enzyme V32I); Human immunodeficiency virus 1 [Ridky 1998]
- 0.617 s-1 for PARVLLEAMR (mutant enzyme R8K); Human immunodeficiency virus 1 [Ridky 1998]
- 0.633 s-1 for PARVLLEAMR (mutant enzyme V32I); Human immunodeficiency virus 1 [Ridky 1998]
- 0.717 s-1 for PARVLVEAMR (mutant enzyme G48V/L90M); Human immunodeficiency virus 1 [Ridky 1998]
- 0.75 s-1 for PARVLAEAMR (mutant enzyme I84V); Human immunodeficiency virus 1 [Ridky 1998]
- 0.767 s-1 for KARV-Nle-Phe(NO2)-EA-Nle (pH 5.0, mutant enzyme Q7K/L33I/L63I/C67A/C95A); Human immunodeficiency virus 1 [Mahalingam 1999]
- 0.833 s-1 for PARVLVEAMR (wild-type enzyme); Human immunodeficiency virus 1 [Ridky 1998]
- 0.89 s-1 for KARVLAEAMS (pH 5.6, 37°C, autolysis resistant enzyme form PR with the mutations Q7K/L33I/L63I/C67A/C95A); Human immunodeficiency virus 1 [Ishima 2001]
- 0.9 s-1 for PARVLAEAMR (mutant enzyme I84V); Human immunodeficiency virus 1 [Ridky 1998]
- 0.933 s-1 for PAFVLMEAMR (wild-type enzyme); Human immunodeficiency virus 1 [Ridky 1998]
- 1.02 s-1 for PARVLMEAMR (mutant enzyme G48V/L90M); Human immunodeficiency virus 1 [Ridky 1998]
- 1.03 s-1 for PARVLFEAMR (wild-type enzyme); Human immunodeficiency virus 1 [Ridky 1998]
- 1.03 s-1 for PARVLIEAMR (mutant enzyme V82T); Human immunodeficiency virus 1 [Ridky 1998]
- 1.07 s-1 for PARVLIEAMR (mutant enzyme G48V/L90M); Human immunodeficiency virus 1 [Ridky 1998]
- 1.07 s-1 for PARVLMEAMR (mutant enzyme R8K); Human immunodeficiency virus 1 [Ridky 1998]
- 1.1 s-1 for Abz-Thr-Ile-Nle-Phe(NO2)-Gln-Arg (mutant I50V, pH 5.6, 26°C); Human immunodeficiency virus 1 [Liu 2008]
- 1.1 s-1 for PARVLFEAMR (mutant enzyme R8K); Human immunodeficiency virus 1 [Ridky 1998]
- 1.15 s-1 for PARVLFEAMR (mutant enzyme G48V/L90M); Human immunodeficiency virus 1 [Ridky 1998]
- 1.17 s-1 for PARVLIEAMR (mutant enzyme R8K); Human immunodeficiency virus 1 [Ridky 1998]
- 1.2 s-1 for IPFAAAQQRK (mutant enzyme V32I/I47V/V82I, in 0.5 M potassium phosphate buffer, pH 5.6, containing 10% (v/v) glycerol, 2 mM EDTA, 10 mM dithiothreitol, 4 M NaCl, at 37°C); Human immunodeficiency virus 1 [Tie 2012]
- 1.2 s-1 for IRKILFLDG (pH 5.6, 37°C, autolysis resistant enzyme form PR with the mutations Q7K/L33I/L63I/C67A/C95A); Human immunodeficiency virus 1 [Ishima 2001]
- 1.22 s-1 for PARVLLEAMR (mutant enzyme V82T); Human immunodeficiency virus 1 [Ridky 1998]
- 1.23 s-1 for KARV-Nle-Phe(NO2)-EA-Nle (pH 5.0, wild-type enzyme); Human immunodeficiency virus 1 [Mahalingam 1999]
- 1.23 s-1 for PARVLVEAMR (mutant enzyme R8K); Human immunodeficiency virus 1 [Ridky 1998]
- 1.28 s-1 for PARVLMEAMR (mutant enzyme V82T/I84V); Human immunodeficiency virus 1 [Ridky 1998]
- 1.3 s-1 for PARVLMEAMR (mutant enzyme I84V); Human immunodeficiency virus 1 [Ridky 1998]
- 1.32 s-1 for PARVLVEAMR (mutant enzyme V82T/I84V); Human immunodeficiency virus 1 [Ridky 1998]
- 1.57 s-1 for PARVLFEAMR (mutant enzyme V82T/I84V); Human immunodeficiency virus 1 [Ridky 1998]
- 1.6 s-1 for PARVLIEAMR (mutant enzyme V82T/I84V); Human immunodeficiency virus 1 [Ridky 1998]
- 1.6 s-1 for PARVLLEAMR (mutant enzyme V82T/I84V); Human immunodeficiency virus 1 [Ridky 1998]
- 1.72 s-1 for CTLNFPISP (pH 5.6, 37°C, autolysis resistant enzyme form PR with the mutations Q7K/L33I/L63I/C67A/C95A); Human immunodeficiency virus 1 [Ishima 2001]
- 1.73 s-1 for PARVLFEAMR (mutant enzyme V82T); Human immunodeficiency virus 1 [Ridky 1998]
- 1.82 s-1 for PARVLIEAMR (mutant enzyme I84V); Human immunodeficiency virus 1 [Ridky 1998]
- 1.87 s-1 for PARVLMEAMR (mutant enzyme V82T); Human immunodeficiency virus 1 [Ridky 1998]
- 1.9 s-1 for KARV-Nle-Phe(NO2)-EA-Nle-NH2 (pH 5.0, 25°C, wild-type enzyme); Human immunodeficiency virus 1 [Vance 1997]
- 10 s-1 for Lys-Ala-Arg-Val-Nle-Phe(4-NO2)-Glu-Ala-Nle-Gly (37°C, pH 4.7, HIV-1 subtype B protease); Human immunodeficiency virus 1 [Coman 2008]
- 10.2 s-1 for Lys-Ala-Arg-Val-Nle-Phe(4-NO2)-Glu-Ala-Nle-Gly (37°C, pH 4.7, HIV-1 subtype B protease N88D/L90M); Human immunodeficiency virus 1 [Coman 2008]
- 12 s-1 for Lys-Ala-Arg-Val-Nle-Phe(4-NO2)-Glu-Ala-Nle-Gly (37°C, pH 4.7, HIV-1 subtype B protease mutant N88D); Human immunodeficiency virus 1 [Coman 2008]
- 12 s-1 for Lys-Ala-Arg-Val-Nle-Phe(4-NO2)-Glu-Ala-Nle-Gly (37°C, pH 4.7, HIV-1 subtype C protease mutant D30N); Human immunodeficiency virus 1 [Coman 2008]
- 12 s-1 for Lys-Ala-Arg-Val-Nle-Phe(4-NO2)-Glu-Ala-Nle-NH2 (37°C, pH 4.7, mutant enzyme A71V); Human immunodeficiency virus 1 [Kozisek 2007]
- 12.4 s-1 for Lys-Ala-Arg-Val-Nle-Phe(4-NO2)-Glu-Ala-Nle-Gly (37°C, pH 4.7, HIV-1 subtype B protease mutant D30N/N88D); Human immunodeficiency virus 1 [Coman 2008]
- 12.7 s-1 for KLRPGNFLQSRP (pH 5.0, 37°C, wild-type enzyme); Human immunodeficiency virus 1 [Ermolieff 1997, Ermolieff 1998]
- 13 s-1 for Lys-Ala-Arg-Val-Nle-Phe(4-NO2)-Glu-Ala-Nle-Gly (37°C, pH 4.7, HIV-1 subtype B protease N88D/L90M); Human immunodeficiency virus 1 [Coman 2008]
- 14 s-1 for Lys-Ala-Arg-Val-Nle-Phe(4-NO2)-Glu-Ala-Nle-NH2 (37°C, pH 4.7, mutant enzyme D30N/A71V); Human immunodeficiency virus 1 [Kozisek 2007]
- 16 s-1 for Lys-Ala-Arg-Val-Nle-Phe(4-NO2)-Glu-Ala-Nle-NH2 (37°C, pH 4.7, mutant enzyme D30N/L63PA71V/L90M); Human immunodeficiency virus 1 [Kozisek 2007]
- 16 s-1 for Lys-Ala-Arg-Val-Nle-Phe(4-NO2)-Glu-Ala-Nle-NH2 (37°C, pH 4.7, mutant enzyme L90M); Human immunodeficiency virus 1 [Kozisek 2007]
- 17 s-1 for Lys-Ala-Arg-Val-Nle-Phe(4-NO2)-Glu-Ala-Nle-NH2 (37°C, pH 4.7, mutant enzyme D30N); Human immunodeficiency virus 1 [Kozisek 2007]
- 19.2 s-1 for VSQNYPIVQ (pH 5.0, 37°C, mutant enzyme A28S); Human immunodeficiency virus 1 [Ermolieff 1998]
- 19.5 s-1 for 2-aminobenzoyl-TI-Nle-Phe(NO2)-QR (pH 5.0, 2.0 M NaCl); Human immunodeficiency virus 1 [Szeltner 1996a]
- 194.5 s-1 for Lys-Ala-Arg-Val-Nle-4-nitro-Phe-Glu-Ala-Nle-amide (pH 5.0, mutant V82A); Human immunodeficiency virus 1 [Tie 2004]
- 2 s-1 for PARVLVEAMR (mutant enzyme V82T); Human immunodeficiency virus 1 [Ridky 1998]
- 2.02 s-1 for PARVLVEAMR (mutant enzyme I84V); Human immunodeficiency virus 1 [Ridky 1998]
- 2.2 s-1 for VSQNYPIVQ (pH 5.0, 37°C, mutant enzyme G48V/L90M); Human immunodeficiency virus 1 [Ermolieff 1997, Ermolieff 1998]
- 2.22 s-1 for PARVLLEAMR (mutant enzyme I84V); Human immunodeficiency virus 1 [Ridky 1998]
- 2.23 s-1 for Abz-Thr-Ile-Nle-Phe(NO2)-Gln-Arg (mutant I54V, pH 5.6, 26°C); Human immunodeficiency virus 1 [Liu 2008]
- 2.55 s-1 for PARVLFEAMR (mutant enzyme I84V); Human immunodeficiency virus 1 [Ridky 1998]
- 2.6 s-1 for VSQVYPIVQ (wild type enzyme, in 0.5 M potassium phosphate buffer, pH 5.6, containing 10% (v/v) glycerol, 2 mM EDTA, 10 mM dithiothreitol, 4 M NaCl, at 37°C); Human immunodeficiency virus 1 [Tie 2012]
- 2.85 s-1 for REYDQILIEVS (pH 5.5, 30°C, wild-type enzyme); Human immunodeficiency virus 1 [Mildner 1994]
- 20.7 s-1 for VSQNYPIVQ (pH 5.0, 37°C, mutant enzyme V82A); Human immunodeficiency virus 1 [Ermolieff 1998]
- 22 s-1 for Lys-Ala-Arg-Val-Nle-Phe(4-NO2)-Glu-Ala-Nle-NH2 (37°C, pH 4.7, mutant enzyme D30N/L90M); Human immunodeficiency virus 1 [Kozisek 2007]
- 24 s-1 for Lys-Ala-Arg-Val-Nle-Phe(4-NO2)-Glu-Ala-Nle-NH2 (37°C, pH 4.7, mutant enzyme D30N/N88D); Human immunodeficiency virus 1 [Kozisek 2007]
- 280 s-1 for Lys-Ala-Arg-Val-Nle-4-nitro-Phe-Glu-Ala-Nle-amide (pH 5.0, 25°C, mutant G73S); Human immunodeficiency virus 1 [Liu 2005]
- 285 s-1 for Lys-Ala-Arg-Val-Nle-4-nitro-Phe-Glu-Ala-Nle-amide (pH 5.0, mutant Q7K/L33I/L63I/C67A/C95A); Human immunodeficiency virus 1 [Tie 2004]
- 3 s-1 for VSQVYPIVQ (mutant enzyme V32I/I47V/V82I, in 0.5 M potassium phosphate buffer, pH 5.6, containing 10% (v/v) glycerol, 2 mM EDTA, 10 mM dithiothreitol, 4 M NaCl, at 37°C); Human immunodeficiency virus 1 [Tie 2012]
- 3.07 s-1 for REYDQILIEVS (pH 5.5, 30°C, mutant enzyme Q7K/L33I/L63I); Human immunodeficiency virus 1 [Mildner 1994]
- 3.14 s-1 for VSQNYPIVQ (pH 5.0, 37°C, mutant enzyme L90M); Human immunodeficiency virus 1 [Ermolieff 1997, Ermolieff 1998]
- 3.2 s-1 for Abz-Thr-Ile-Nle-Phe(NO2)-Gln-Arg (wild-type, pH 5.6, 26°C); Human immunodeficiency virus 1 [Liu 2008]
- 3.2 s-1 for Lys-Ala-Arg-Val-Nle-Phe(4-NO2)-Glu-Ala-Nle-Gly (37°C, pH 4.7, HIV-1 subtype B protease D30N/N88D); Human immunodeficiency virus 1 [Coman 2008]
- 3.5 s-1 for KARV-Nle-Phe(NO2)-EA-Nle-NH2 (pH 5.0, 25°C, mutant enzyme C67A/C95A and mutant enzyme C95A); Human immunodeficiency virus 1 [Vance 1997]
- 3.5 s-1 for Lys-Ala-Arg-Val-Nle-Phe(4-NO2)-Glu-Ala-Nle-Gly (37°C, pH 4.7, HIV-1 subtype B protease mutant D30M/L90M); Human immunodeficiency virus 1 [Coman 2008]
- 3.67 s-1 for Abz-Thr-Ile-Nle-Phe(NO2)-Gln-Arg (mutant G48V, pH 5.6, 26°C); Human immunodeficiency virus 1 [Liu 2008]
- 3.7 s-1 for KARV-Nle-Phe(NO2)-EA-Nle-NH2 (pH 5.0, 25°C, mutant enzyme C67A); Human immunodeficiency virus 1 [Vance 1997]
- 3.74 s-1 for KARV-Nle-Phe(NO2)-EA-Nle-NH2 (pH 5.0, 25°C, wild-type enzyme); Human immunodeficiency virus 1 [Louis 1999b]
- 30 s-1 for Lys-Ala-Arg-Val-Nle-Phe(4-NO2)-Glu-Ala-Nle-NH2 (37°C, pH 4.7, wild-type enzyme); Human immunodeficiency virus 1 [Kozisek 2007]
- 30.9 s-1 for VSQNYPIVQ (pH 5.0, 37°C, mutant enzyme V82E); Human immunodeficiency virus 1 [Ermolieff 1998]
- 31.3 s-1 for VSQNYPIVQ (pH 5.0, 37°C, mutant enzyme G48V); Human immunodeficiency virus 1 [Ermolieff 1997, Ermolieff 1998]
- 4 s-1 for Lys-Ala-Arg-Val-Nle-Phe(4-NO2)-Glu-Ala-Nle-Gly (37°C, pH 4.7, HIV-1 subtype B protease D30N/L90M); Human immunodeficiency virus 1 [Coman 2008]
- 4.02 s-1 for VSQNYPIV (pH 5.5, 30°C, wild-type enzyme); Human immunodeficiency virus 1 [Mildner 1994]
- 4.14 s-1 for 2-aminobenzoyl-TI-Nle-Phe(NO2)-ER (pH 5.2, 2.0 M NaCl); Human immunodeficiency virus 1 [Szeltner 1996a]
- 4.3 s-1 for Lys-Ala-Arg-Val-Nle-Phe(4-NO2)-Glu-Ala-Nle-Gly (37°C, pH 4.7, HIV-1 subtype B protease mutant N88D); Human immunodeficiency virus 1 [Coman 2008]
- 4.32 s-1 for VSQNYPIV (pH 5.5, 30°C, mutant enzyme Q7K/L33I/L63I); Human immunodeficiency virus 1 [Mildner 1994]
- 4.35 s-1 for DTVLEEMS (pH 5.5, 30°C, wild-type enzyme); Human immunodeficiency virus 1 [Mildner 1994]
- 4.58 s-1 for DTVLEEMS (pH 5.5, 30°C, mutant enzyme Q7K/L33I/L63I); Human immunodeficiency virus 1 [Mildner 1994]
- 4.8 s-1 for Lys-Ala-Arg-Val-Nle-Phe(4-NO2)-Glu-Ala-Nle-Gly (37°C, pH 4.7, HIV-1 subtype B protease mutant L90M); Human immunodeficiency virus 1 [Coman 2008]
- 480 s-1 for Lys-Ala-Arg-Val-Nle-4-nitro-Phe-Glu-Ala-Nle-amide (pH 5.0, 25°C, mutant I50V); Human immunodeficiency virus 1 [Liu 2005]
- 5 s-1 for Abz-Thr-Ile-Nle-Phe(NO2)-Gln-Arg (mutant I54M, pH 5.6, 26°C); Human immunodeficiency virus 1 [Liu 2008]
- 5 s-1 for Lys-Ala-Arg-Val-Nle-Phe(4-NO2)-Glu-Ala-Nle-Gly (37°C, pH 4.7, HIV-1 subtype B protease mutant D30N); Human immunodeficiency virus 1 [Coman 2008]
- 5.05 s-1 for GAETFYVDGAA (pH 5.0, 37°C, wild-type enzyme); Human immunodeficiency virus 1 [Ermolieff 1997]
- 5.1 s-1 for VSQLYPIVQ (mutant enzyme V32I/I47V/V82I, in 0.5 M potassium phosphate buffer, pH 5.6, containing 10% (v/v) glycerol, 2 mM EDTA, 10 mM dithiothreitol, 4 M NaCl, at 37°C); Human immunodeficiency virus 1 [Tie 2012]
- 5.2 s-1 for KARV-Nle-Phe(NO2)-EA-Nle-NH2 (pH 5.0, 25°C, mutant enzyme Q7K/R8Q/L33I/L63I/C67A/C95A); Human immunodeficiency virus 1 [Louis 1999b]
- 5.46 s-1 for 2-aminobenzoyl-TI-Nle-Phe(NO2)-ER (pH 4.5, 0.1 M NaCl); Human immunodeficiency virus 1 [Szeltner 1996a]
- 5.5 s-1 for KARV-Nle-Phe(NO2)-EA-Nle-NH2 (pH 5.0, 25°C, mutant enzyme Q7K/L33I/L63I/C67A/C95A); Human immunodeficiency virus 1 [Louis 1999b]
- 5.6 s-1 for Lys-Ala-Arg-Val-Nle-Phe(4-NO2)-Glu-Ala-Nle-Gly (37°C, pH 4.7, HIV-1 subtype C protease); Human immunodeficiency virus 1 [Coman 2008]
- 5.8 s-1 for 2-aminobenzoyl-TI-Nle-Phe(NO2)-QR (pH 4.8, 0.1 M NaCl); Human immunodeficiency virus 1 [Szeltner 1996a]
- 5.8 s-1 for Lys-Ala-Arg-Val-Nle-Phe(4-NO2)-Glu-Ala-Nle-Gly (37°C, pH 4.7, HIV-1 subtype B protease mutant L90M); Human immunodeficiency virus 1 [Coman 2008]
- 51.8 s-1 for VSQNYPIVQ (pH 5.0, 37°C, wild-type enzyme); Human immunodeficiency virus 1 [Ermolieff 1997, Ermolieff 1998]
- 58.8 s-1 for TATIMMQRGN (pH 5.0, 37°C, wild-type enzyme); Human immunodeficiency virus 1 [Ermolieff 1997, Hong 1998b]
- 61 s-1 for Lys-Ala-Arg-Val-Nle-4-nitro-Phe-Glu-Ala-Nle-amide (pH 5.0, 25°C, mutant L24I); Human immunodeficiency virus 1 [Liu 2005]
- 62.7 s-1 for RQGTVSFNFPQITL (pH 5.0, 37°C, wild-type enzyme); Human immunodeficiency virus 1 [Ermolieff 1997, Ermolieff 1998, Hong 1998b]
- 7.4 s-1 for 2-aminobenzoyl-TI-Nle-Phe(NO2)-QR-NH2 (pH 6.0, 25°C); Human immunodeficiency virus 1 [Porter 2002]
- 780 s-1 for Lys-Ala-Arg-Val-Nle-4-nitro-Phe-Glu-Ala-Nle-amide (pH 5.0, mutant I84V); Human immunodeficiency virus 1 [Tie 2004]
- 8 s-1 for Lys-Ala-Arg-Val-Nle-Phe(4-NO2)-Glu-Ala-Nle-NH2 (37°C, pH 4.7, mutant enzyme N88D); Human immunodeficiency virus 1 [Kozisek 2007]
- 9.25 s-1 for 2-aminobenzoyl-TI-Nle-Phe(NO2)-QR (pH 4.9, 1.0 M NaCl); Human immunodeficiency virus 1 [Szeltner 1996a]
- 9.7 s-1 for VSQNYPIVQ (pH 5.0, 37°C, mutant enzyme I82V); Human immunodeficiency virus 1 [Ermolieff 1998]
- 93.5 s-1 for VSQNYPIVQ (pH 5.0, 37°C, mutant enzyme G48H); Human immunodeficiency virus 1 [Ermolieff 1998]

kcat/KM:
- 0.2 mM-1 s-1 for VLQNYPIVQ (wild type enzyme, in 0.5 M potassium phosphate buffer, pH 5.6, containing 10% (v/v) glycerol, 2 mM EDTA, 10 mM dithiothreitol, 4 M NaCl, at 37°C); Human immunodeficiency virus 1 [Tie 2012]
- 0.8 mM-1 s-1 for VLQNYPIVQ (mutant enzyme V32I/I47V/V82I, in 0.5 M potassium phosphate buffer, pH 5.6, containing 10% (v/v) glycerol, 2 mM EDTA, 10 mM dithiothreitol, 4 M NaCl, at 37°C); Human immunodeficiency virus 1 [Tie 2012]
- 0.8 mM-1 s-1 for VVQNYPIVQ (mutant enzyme V32I/I47V/V82I, in 0.5 M potassium phosphate buffer, pH 5.6, containing 10% (v/v) glycerol, 2 mM EDTA, 10 mM dithiothreitol, 4 M NaCl, at 37°C); Human immunodeficiency virus 1 [Tie 2012]
- 0.8 mM-1 s-1 for VVQNYPIVQ (wild type enzyme, in 0.5 M potassium phosphate buffer, pH 5.6, containing 10% (v/v) glycerol, 2 mM EDTA, 10 mM dithiothreitol, 4 M NaCl, at 37°C); Human immunodeficiency virus 1 [Tie 2012]
- 1.1 mM-1 s-1 for IPFAAAQQRK (wild type enzyme, in 0.5 M potassium phosphate buffer, pH 5.6, containing 10% (v/v) glycerol, 2 mM EDTA, 10 mM dithiothreitol, 4 M NaCl, at 37°C); Human immunodeficiency virus 1 [Tie 2012]
- 10.8 mM-1 s-1 for VSQVYPIVQ (wild type enzyme, in 0.5 M potassium phosphate buffer, pH 5.6, containing 10% (v/v) glycerol, 2 mM EDTA, 10 mM dithiothreitol, 4 M NaCl, at 37°C); Human immunodeficiency virus 1 [Tie 2012]
- 16.3 mM-1 s-1 for IPFAAAQQRK (mutant enzyme V32I/I47V/V82I, in 0.5 M potassium phosphate buffer, pH 5.6, containing 10% (v/v) glycerol, 2 mM EDTA, 10 mM dithiothreitol, 4 M NaCl, at 37°C); Human immunodeficiency virus 1 [Tie 2012]
- 2.3 mM-1 s-1 for KARLMAEALK (wild type enzyme, in 0.5 M potassium phosphate buffer, pH 5.6, containing 10% (v/v) glycerol, 2 mM EDTA, 10 mM dithiothreitol, 4 M NaCl, at 37°C); Human immunodeficiency virus 1 [Tie 2012]
- 3.3 mM-1 s-1 for VSQLYPIVQ (wild type enzyme, in 0.5 M potassium phosphate buffer, pH 5.6, containing 10% (v/v) glycerol, 2 mM EDTA, 10 mM dithiothreitol, 4 M NaCl, at 37°C); Human immunodeficiency virus 1 [Tie 2012]
- 6.6 mM-1 s-1 for KARLMAEALK (mutant enzyme V32I/I47V/V82I, in 0.5 M potassium phosphate buffer, pH 5.6, containing 10% (v/v) glycerol, 2 mM EDTA, 10 mM dithiothreitol, 4 M NaCl, at 37°C); Human immunodeficiency virus 1 [Tie 2012]
- 8.6 mM-1 s-1 for VSQLYPIVQ (mutant enzyme V32I/I47V/V82I, in 0.5 M potassium phosphate buffer, pH 5.6, containing 10% (v/v) glycerol, 2 mM EDTA, 10 mM dithiothreitol, 4 M NaCl, at 37°C); Human immunodeficiency virus 1 [Tie 2012]
- 8.6 mM-1 s-1 for VSQVYPIVQ (mutant enzyme V32I/I47V/V82I, in 0.5 M potassium phosphate buffer, pH 5.6, containing 10% (v/v) glycerol, 2 mM EDTA, 10 mM dithiothreitol, 4 M NaCl, at 37°C); Human immunodeficiency virus 1 [Tie 2012]

Specific activity:
- assay methods; Human immunodeficiency virus 1 [Hellen 1994]
- recombinant enzyme activity measurement by bioluminescence resonance energy transfer analysis; Human immunodeficiency virus 1 [Guo 2005]
- 0.036 µmol/min/mg; Human immunodeficiency virus 1 [von der Helm 1994]

Function:
- comparison of the HIV-1 protease and HIV-2 protease binding pockets extracted from structures complexed with 12 ligands, overview; Human immunodeficiency virus 1 [Triki 2018]
- evolution (HIV proteases PR1 and PR2 share only approximately 50% of sequence identity but they exhibit a similar global fold); Human immunodeficiency virus 1 [Triki 2018]
- malfunction (inactivation of HIV-1 protease significantly increases the protease-specific humoral immune responses in mice); Human immunodeficiency virus 1 [Hallengaerd 2011]
- physiological function (the conversion of immature noninfectious HIV-1 particles to infectious virions is dependent upon the sequential cleavage of the precursor group-specific antigen (Gag) polyprotein by the enzyme); Human immunodeficiency virus 1 [Deshmukh 2017]
- physiological function (the enzyme is essential to the replication and invasion of HIV and is responsible for cleaving large polyprotein precursors Gag and releasing small structural proteins to help the assembly of infectious viral particles); Human immunodeficiency virus 1 [Yu 2015]
- physiological function (the enzyme is required for virus replication); Human immunodeficiency virus 1 [Lentini 2010]
- physiological function (the enzyme plays a crucial role in the maturation of the virus); Human immunodeficiency virus 1 [Hu 2020]

Expression:
- up-regulated (the enzymatic inactivation of HIV-1 protease results in significantly increased in vitro expression); Human immunodeficiency virus 1 [Hallengaerd 2011]

Localisation:
- inclusion body (inclusion bodies from Escherichia coli harboring recombinant HIV-1); Human immunodeficiency virus 1 [Kim 1994, Mildner 1994]

Post-translational modification:
- proteolytic modification (autoprocessing of the mature protease from the precursor can either occur in two steps at pH values of 4 tp 6 or in a single step above pH 6); Human immunodeficiency virus 1 [Louis 1999b]
- proteolytic modification (self-processing of the immature progeny virus at the host cell membrane prior to virus budding, dimerization occurs before proteolytic cleavage); Human immunodeficiency virus 1 [Dunn 2004]
- proteolytic modification (the enzyme performs autoproteolysis which is minimized by mutations Q7K, L33I, and L63I); Human immunodeficiency virus 1 [Tie 2005]

References:
[Hellen 1994] Hellen, C.U.T. Assay methods for retroviral proteases (1994), Methods Enzymol., 241, 46-58.
[von der Helm 1994] von der Helm, K.; Seelmeier, S.; Kisselev, A.; Nitschko, H. Identification, purification, and cell culture assays of retroviral proteases (1994), Methods Enzymol., 241, 89-104.
[Kim 1994] Kim, D.H.; Lee, J.; Sung, Y.C.; Choi, K.Y. Expression and purification of HIV-1 protease utilizing a maltose binding protein (1994), Mol. Cells, 4, 79-84.
[Mildner 1994] Mildner, A.M.; Rothrock, D.J.; Leone, J.W.; Bannow, C.A.; Lull, J.M.; Reardon, I.M.; Sarcich, J.L.; Howe, W.J.; Tomich, C.S.C.; Smith, C.W.; Heinrikson, R.L.; Tomasselli, A.G. The HIV-1 protease as enzyme and substrate: mutagenesis of autolysis sites and generation of a stable mutant with retained kinetic properties (1994), Biochemistry, 33, 9405-9413.
[Ridky 1998] Ridky, T.W.; Kikonyogo, A.; Leis, J.; Gulnik, S.; Copeland, T.; Erickson, J.; Wlodawer, A.; Kurinov, I.; Harrison, R.W.; Weber, I.T. Drug-resistant HIV-1 proteases identify enzyme residues important for substrate selection and catalytic rate (1998), Biochemistry, 37, 13835-13845.
[Ermolieff 1997] Ermolieff, J.; Lin, X.; Tang, J. Kinetic properties of saquinavir-resistant mutants of human immunodeficiency virus type 1 protease and their implications in drug resistance in vivo (1997), Biochemistry, 36, 12364-12370.
[Ermolieff 1998] Ermolieff, J.; Lin, X.; Tang, J. The effect of substrates on the kinetics and the in vivo threshold activity of mutant HIV-1 proteases (1998), Adv. Exp. Med. Biol., 436, 47-51.
[Porter 2002] Porter, D.J.; Hanlon, M.H.; Furfine, E.S. HIV-1 protease: characterization of a catalytically competent enzyme-substrate intermediate (2002), Biochemistry, 41, 1302-1307.
[Mahalingam 1999] Mahalingam, B.; Louis, J.M.; Reed, C.C.; Adomat, J.M.; Krouse, J.; Wang, Y.F.; Harrison, R.W.; Weber, I.T. Structural and kinetic analysis of drug resistant mutants of HIV-1 protease (1999), Eur. J. Biochem., 263, 238-245.
[Szeltner 1996a] Szeltner, Z.; Polgar, L. Rate-determining steps in HIV-1 protease catalysis. The hydrolysis of the most specific substrate (1996), J. Biol. Chem., 271, 32180-32184.
[Vance 1997] Vance, J.E.; LeBlanc, D.A.; Wingfield, P.; London, R.E. Conformational selectivity of HIV-1 protease cleavage of X-Pro peptide bonds and its implications (1997), J. Biol. Chem., 272, 15603-15606.
[Ishima 2001] Ishima, R.; Ghirlando, R.; Tozser, J.; Gronenborn, A.M.; Torchia, D.A.; Louis, J.M. Folded monomer of HIV-1 protease (2001), J. Biol. Chem., 276, 49110-49116.
[Louis 1999b] Louis, J.M.; Clore, G.M.; Gronenborn, A.M. Autoprocessing of HIV-1 protease is tightly coupled to protein folding (1999), Nat. Struct. Biol., 6, 868-875.
[Hong 1998b] Hong, L.; Hartsuck, J.A.; Foundling, S.; Ermolieff, J.; Tang, J. Active-site mobility in human immunodeficiency virus, type 1, protease as demonstrated by crystal structure of A28S mutant (1998), Protein Sci., 7, 300-305.
[Guo 2005] Guo, F.; Gabor, J.; Cen, S.; Hu, K.; Mouland, A.J.; Kleiman, L. Inhibition of cellular HIV-1 protease activity by lysyl-tRNA synthetase (2005), J. Biol. Chem., 280, 26018-26023.
[Tie 2005] Tie, Y.; Boross, P.I.; Wang, Y.F.; Gaddis, L.; Liu, F.; Chen, X.; Tozser, J.; Harrison, R.W.; Weber, I.T. Molecular basis for substrate recognition and drug resistance from 1.1 to 1.6 angstroms resolution crystal structures of HIV-1 protease mutants with substrate analogs (2005), FEBS J., 272, 5265-5277.
[Dunn 2004] Dunn, B.M. Human immunodeficiency virus 2 retropepsin (2004), Handbook of Proteolytic Enzymes (Barrett, A. J. ; Rowlings, N. D. ; Woessner, J. F. , eds. ), 1, 154-157.
[Tie 2004] Tie, Y.; Boross, P.I.; Wang, Y.F.; Gaddis, L.; Hussain, A.K.; Leshchenko, S.; Ghosh, A.K.; Louis, J.M.; Harrison, R.W.; Weber, I.T. High resolution crystal structures of HIV-1 protease with a potent non-peptide inhibitor (UIC-94017) active against multi-drug-resistant clinical strains (2004), J. Mol. Biol., 338, 341-352.
[Liu 2005] Liu, F.; Boross, P.I.; Wang, Y.F.; Tozser, J.; Louis, J.M.; Harrison, R.W.; Weber, I.T. Kinetic, stability, and structural changes in high-resolution crystal structures of HIV-1 protease with drug-resistant mutations L24I, I50V, and G73S (2005), J. Mol. Biol., 354, 789-800.
[Coman 2008] Coman, R.M.; Robbins, A.H.; Fernandez, M.A.; Gilliland, C.T.; Sochet, A.A.; Goodenow, M.M.; McKenna, R.; Dunn, B.M. The contribution of naturally occurring polymorphisms in altering the biochemical and structural characteristics of HIV-1 subtype C protease (2008), Biochemistry, 47, 731-743.
[Kozisek 2007] Kozisek, M.; Bray, J.; Rezacova, P.; Saskova, K.; Brynda, J.; Pokorna, J.; Mammano, F.; Rulisek, L.; Konvalinka, J. Molecular analysis of the HIV-1 resistance development: enzymatic activities, crystal structures, and thermodynamics of nelfinavir-resistant HIV protease mutants (2007), J. Mol. Biol., 374, 1005-1016.
[Liu 2008] Liu, F.; Kovalevsky, A.Y.; Tie, Y.; Ghosh, A.K.; Harrison, R.W.; Weber, I.T. Effect of flap mutations on structure of HIV-1 protease and inhibition by saquinavir and darunavir (2008), J. Mol. Biol., 381, 102-115.
[Lentini 2010] Lentini, A.; Tabolacci, C.; Melino, S.; Provenzano, B.; Beninati, S. Post-translational modification of glutamine and lysine residues of HIV-1 aspartyl protease by transglutaminase increases its catalytic activity (2010), Biochem. Biophys. Res. Commun., 393, 546-550.
[Tie 2012] Tie, Y.; Wang, Y.F.; Boross, P.I.; Chiu, T.Y.; Ghosh, A.K.; Tozser, J.; Louis, J.M.; Harrison, R.W.; Weber, I.T. Critical differences in HIV-1 and HIV-2 protease specificity for clinical inhibitors (2012), Protein Sci., 21, 339-350.
[Hallengaerd 2011] Hallengaerd, D.; Haller, B.K.; Petersson, S.; Boberg, A.; Maltais, A.K.; Isaguliants, M.; Wahren, B.; Brave, A. Increased expression and immunogenicity of HIV-1 protease following inactivation of the enzymatic activity (2011), Vaccine, 29, 839-848.
[Hu 2020] Hu, L.; Hu, P.; Yuan, X.; Luo, X.; You, Z.H. Incorporating the coevolving information of substrates in predicting HIV-1 protease cleavage sites (2020), IEEE/ACM Trans. Comput. Biol. Bioinform., 17, 2017-2028.
[Deshmukh 2017] Deshmukh, L.; Tugarinov, V.; Louis, J.M.; Clore, G.M. Binding kinetics and substrate selectivity in HIV-1 protease-Gag interactions probed at atomic resolution by chemical exchange NMR (2017), Proc. Natl. Acad. Sci. USA, 114, E9855-E9862 .
[Yu 2015] Yu, Y.; Wang, J.; Shao, Q.; Shi, J.; Zhu, W. Effects of drug-resistant mutations on the dynamic properties of HIV-1 protease and inhibition by amprenavir and darunavir (2015), Sci. Rep., 5, 10517 .
[Triki 2018] Triki, D.; Billot, T.; Visseaux, B.; Descamps, D.; Flatters, D.; Camproux, A.C.; Regad, L. Exploration of the effect of sequence variations located inside the binding pocket of HIV-1 and HIV-2 proteases (2018), Sci. Rep., 8, 5789 .